Possible Homo sapiens genes, matched automatically to the figure's text: MAP2K2, RPS6KA1, MAP2K1, MAPK3, PLK1, MAPK1

Caption: Red lines indicate molecular pathways in CSC-like cells, while gray lines indicate the molecular pathways in cancer cells and the common pathway.
Paper: Involvement of Polo-like kinase 1 (Plk1) in quiescence regulation of cancer stem-like cells of the gastric cancer cell lines. Lin Zhu, et al. Oncotarget. 2017 Jun 6;8(23):37633-37645. PMC5514936, F7
Pathway figure: Involvement of Polo-like kinase 1 (Plk1) in quiescence regulation of cancer stem-like cells of the gastric cancer cell lines
